Pathway figure: Signal transduction in the SA signaling pathway
Paper: Modulation of Plant Interactions with Whitefly and Whitefly-Borne Viruses by Salicylic Acid Signaling Pathway: A Review. Shi-Xing Zhao, et al. Viruses. 2025 Jun;17(6). PMC12197700, F1
Candidate Homo sapiens genes, from OCR of the figure and alias matching: NPR1, SUMO3, NPR3

Caption: Signal transduction in the SA signaling pathway. When SA level is low, NPR1 exists as oligomers in the cytoplasm. Upon the rise in SA levels, thioredoxins (TRXs) promote NPR1 monomerization and its subsequent translocation into the nucleus. NPR1 undergoes phosphorylation and then SUMOylation. Phosphorylated and SUMOylated NPR1 forms a complex with the transcription factor TGACG-binding TF2 (TGA2), ENHANCED DISEASE SUSCEPTIBILITY 1 (EDS1), histone acetyltransferases (HATs), and Mediator, thereby activating the expression of PR genes. TCP7 drives the expression of TGA2. NPR1 activity is modulated by NPR3/4, which promotes NPR1 ubiquitination and in turn degradation
